SEPTIN2 (Homo sapiens): relations recorded in PhosphoSitePlus

SEPTIN2 has its phosphorylation controlled by CSNK2A1 [PMID 15150837, 16565220, 16674116, 16807684, 16857012, 17287340 and 70 more].